# Capsular polysaccharide
KEGG compound C06705

Pathways
* ABC transporters (map02010)

Cross-references
* PubChem: 8930
